# SahR regulon

Organism: Desulfovibrio piger ATCC 29098
Source: RegPrecise 3
Regulator type: Transcription factor
Regulation mode: repressor
Size: 5 genes in 3 operons
Method: comparative genomics reconstruction; positions are relative to the first gene's start codon

Regulated operons:
Operon metF
  Site: TTATCAAGTTATATTGATAT at -73 (score 6.2)
  metF (DESPIG_02490): 5,10-methylenetetrahydrofolate reductase (EC 1.5.1.20)
Operon sahR-ahcY
  Sites: ATATCCAGATAGGCTGATAT at -83 (score 5.8); GCATCAAGCAAATTTGATAC at -61 (score 4.1)
  sahR (DESPIG_01931): Predicted regulator of methionine metabolism, ArsR family
  ahcY (DESPIG_01930): Adenosylhomocysteinase (EC 3.3.1.1)
Operon panC-metK
  Sites: ATATCACCATACCTTGATAT at -18 (score 6.1); ATACCTTGATATGCAGATAT at -10 (score 4.2)
  panC (DESPIG_01871): Pantoate--beta-alanine ligase (EC 6.3.2.1)
  metK (DESPIG_01870): S-adenosylmethionine synthetase (EC 2.5.1.6)

Biological process: Methionine metabolism
Effector: S-adenosylhomocysteine
Regulator family: ArsR
Regulator locus tag: DESPIG_01931
Regulog: SahR - Desulfovibrionales
